Regulon: IscR regulon
Organism: Clostridium kluyveri DSM 555
Source: RegPrecise 3
Regulator type: Transcription factor
Regulation mode: repressor
Size: 8 genes in 2 operons
Method: comparative genomics reconstruction; positions are relative to the first gene's start codon
Biological process: Iron-sulfur cluster biogenesis
Effector: Iron-sulfur cluster redox state
Regulator family: Rrf2
Regulator locus tag: CKL_1317
Regulog: IscR - Clostridia-1

Regulated operons:
Operon sufC-sufB-sufD-sufS-sufE
  Site: TTAAATATGAGTCAAATACTCGGATTTAA at -41 (score 5.7)
  sufC (CKL_0828): Iron-sulfur cluster assembly ATPase protein SufC
  sufB (CKL_0829): Iron-sulfur cluster assembly protein SufB
  sufD (CKL_0830): Iron-sulfur cluster assembly protein SufD
  sufS (CKL_0831): Cysteine desulfurase (EC 2.8.1.7), SufS subfamily
  sufE (CKL_0832): Putative iron-sulfur cluster assembly scaffold protein for SUF system
Operon iscR-iscS-iscU
  Site: TTATTGTTGACAAGTTTACTCTGATTTGA at -71 (score 5.8)
  iscR (CKL_1317): Iron-sulfur cluster assembly transcription factor IscR
  iscS (CKL_1318): Cysteine desulfurase (EC 2.8.1.7)
  iscU (CKL_1319): Iron-sulfur cluster assembly scaffold protein IscU/NifU-like
